Operon: cspI
Species: Escherichia coli K-12 MG1655
Database: RegulonDB 14.5
Location: 1638455-1638667, reverse strand
Promoter sequences: the transcription start is the capital letter

Genes in order:
1. cspI (b1552): Qin prophage; cold shock-like protein CspI

Transcription units:
- cspI, from promoter cspIp2, start -45 from cspI, sequence attttattatttgtacctcttgagatttccttgttggtttttctctctgatattttttttCggaccattctgcccaagggc. Unrated evidence, PMID 22685278, 25637299, 32753505, 34220787.
- cspI, from promoter cspIp1, start -145 from cspI, sequence gtgtttttctttacaaaagtaatccttgctatgggtggttaatcatgcgttaatggtgttCtggtttgttacaaatttatc; activated by BasR-phosphorylated; repressed by Fis. Unrated evidence, PMID 25637299, 32753505, 34220787, 22830299.
